Pathway: L-serine biosynthesis
Organism: Exiguobacterium sp. (strain ATCC BAA-1283 / AT1b)

Class: Amino-acid biosynthesis

Sub-pathway: L-serine from 3-phospho-D-glycerate
Step 2 of 3: Phosphoserine aminotransferase, gene serC (EAT1b_0623), UniProt C4L432, EC 2.6.1.52
  O-phospho-L-serine + 2-oxoglutarate = 3-phosphooxypyruvate + L-glutamate [RHEA:14329]
  4-(phosphooxy)-L-threonine + 2-oxoglutarate = (R)-3-hydroxy-2-oxo-4-phosphooxybutanoate + L-glutamate [RHEA:16573]
  Cofactors: pyridoxal 5'-phosphate
  Location: Cytoplasm
  Evidence for the pathway: by sequence model
